iAM_Pb448: Glycine, serine and threonine metabolism
Organism: Plasmodium berghei
2 reactions and 3 genes.
The model file names no subsystems; reactions are grouped by the subsystem or pathway that their identifiers have in BiGG, VMH, KEGG or MetaCyc, so a group may be only a fragment of its pathway.

1. Glycine hydroxymethyltransferase  reversible  mitochondrial, EC 2.1.2.1
   L-Serine + 5,6,7,8-Tetrahydrofolate ⇌ Glycine + H2O + 5,10-Methylenetetrahydrofolate  (mitochondria)
   Genes: PBANKA_145020 or PBANKA_131980

2. 5 aminolevulinate synthase, EC 2.3.1.37
   Glycine + H+ + Succinyl-CoA → 5-Amino-4-oxopentanoate + CO2 + CoA  (mitochondria)
   Genes: PBANKA_145920